# tRNA containing 5-carboxymethylaminomethyl-2-thiouridine:oxygen oxidoreductase
KEGG reaction R08702

[Equation]
tRNA containing 5-carboxymethylaminomethyl-2-thiouridine + Oxygen + H2O <=> tRNA containing 5-(aminomethyl)-2-thiouridine + Glyoxylate + Hydrogen peroxide

[Compounds]
* H2O (C00001, H2O)
* Oxygen (C00007, O2)
* Hydrogen peroxide (C00027, H2O2)
* Glyoxylate (C00048, C2H2O3)
* tRNA containing 5-(aminomethyl)-2-thiouridine (C11478, C10H16N3O8PS(C5H8O6PR)n(C5H8O6PR)n)
* tRNA containing 5-carboxymethylaminomethyl-2-thiouridine (C17323, C12H18N3O10PS(C5H8O6PR)n(C5H8O6PR)n)

[Substrate-product pairs]
* tRNA containing 5-(aminomethyl)-2-thiouridine / tRNA containing 5-carboxymethylaminomethyl-2-thiouridine (RC00053)
* Glyoxylate / tRNA containing 5-carboxymethylaminomethyl-2-thiouridine (RC01483)
* Oxygen / Hydrogen peroxide (RC02755)

[Enzymes]
* (EC 1.5.3.-)

[Orthologs]
* tRNA 5-methylaminomethyl-2-thiouridine biosynthesis bifunctional protein (mnmC, K15461): E. coli mnmC

[References]
* Bujnicki JM et al. Identification of a bifunctional enzyme MnmC involved in the biosynthesis of a hypermodified uridine in the wobble position of tRNA. RNA 10:1236-42 (2004) PMID:15247431
